# Colesevelam hydrochloride (USAN)
KEGG drug D03582
Also called: Welchol (TN); Cholestagel (TN)

Properties:
- Formula: (C3H7N)m. (C3H5ClO)n. (C12H27ClN2)o. (C13H27N)p. xHCl

Efficacy:
- Antidiabetic, Antihyperlipidemic, Bile acid sequestrant

Diseases:
- Primary hyperlipidemia
- Type 2 diabetes mellitus

Targets:
- Bile acid

Class:
- Hypolipidemic agent
- DG01946  Hypolipidemic agent
- DG01945  Bile acid sequestrant

Products:
- COLESEVELAM (Cadila Healthcare Limited), COLESEVELAM (Zydus Pharmaceuticals (USA)), COLESEVELAM HCL (A-S Medication Solutions), COLESEVELAM HCL (Ascend Laboratories), COLESEVELAM HCL (Bryant Ranch Prepack), COLESEVELAM HYDROCHLORIDE (American Health Packaging), COLESEVELAM HYDROCHLORIDE (American Health Packaging), COLESEVELAM HYDROCHLORIDE (Amneal Pharmaceuticals of New York LLC), COLESEVELAM HYDROCHLORIDE (Ascend Laboratories), COLESEVELAM HYDROCHLORIDE (AvKARE), COLESEVELAM HYDROCHLORIDE (Bionpharma), COLESEVELAM HYDROCHLORIDE (Bryant Ranch Prepack), COLESEVELAM HYDROCHLORIDE (Bryant Ranch Prepack), COLESEVELAM HYDROCHLORIDE (Dr.Reddys Laboratories), COLESEVELAM HYDROCHLORIDE (Glenmark Pharmaceuticals), COLESEVELAM HYDROCHLORIDE (Glenmark Pharmaceuticals), COLESEVELAM HYDROCHLORIDE (Golden State Medical Supply), COLESEVELAM HYDROCHLORIDE (Golden State Medical Supply), COLESEVELAM HYDROCHLORIDE (Nivagen Pharmaceuticals), COLESEVELAM HYDROCHLORIDE (Tris Pharma)

Classification:
- Anatomical Therapeutic Chemical (ATC) classification > C CARDIOVASCULAR SYSTEM > C10 LIPID MODIFYING AGENTS > C10A LIPID MODIFYING AGENTS, PLAIN > C10AC Bile acid sequestrants > C10AC04 Colesevelam
- USP drug classification > Blood Glucose Regulators > Antidiabetic Agents > Glucose Control Agents, Other > Colesevelam
- USP drug classification > Cardiovascular Agents > Dyslipidemics, Other > Colesevelam
- Drug groups > Hypolipidemic agent > DG01946  Hypolipidemic agent > DG01945  Bile acid sequestrant > DG00361  Colesevelam
- Drug classes > Cardiovascular agent > DG01946  Hypolipidemic agent
- New drug approvals in the USA [br08319.html] > New molecular entities and new therapeutic biological products
- New drug approvals in Europe [br08329.html] > European public assessment reports (EPAR) authorised medicine
- New drug approvals in the USA, Europe and Japan [br08328.html] > Approval dates by FDA, EMA and PMDA

Comment:
- bile acid-binding resin
- ATC code: C10AC04
- Chemical structure group: DG00361
- Product (DG00361): D03582<US>

Cross-references:
- CAS: 182815-44-7
- PubChem: 17397696
- ChEBI: 59599
